Fluvastatin Mediated Breast Cancer Cell Death: A Proteomic Approach to Identify Differentially Regulated Proteins in MDA-MB-231 Cells
Fluvastatin Mediated Breast Cancer Cell Death: A Proteomic Approach to Identify Differentially Regulated Proteins in MDA-MB-231 Cells. Anantha Koteswararao Kanugula, et al. PLoS One. 2014;9(9):e108890. PMC4182601, Figure 5

Protein-protein physical/functional interaction global complex network (A) and sub network (B) generated by Ingenuity Pathway Analysis tool. Grey filled boxes are the differentially expressed proteins. Only significant sub networks are represented.

Automatic matches of the figure's words to Homo sapiens gene names (unchecked): CASP4, CALB2, CASP8, CASP10, CASP5, CASP3, CASP1, CASP2, CASP9, CASP6, CASP7, CALCOCO2, CASP14, CASP12
